# Daci_0595 regulon

Organism: Acidovorax sp. JS42
Source: RegPrecise 3
Regulator type: Transcription factor
Size: 5 genes in 1 operons
Method: comparative genomics reconstruction; positions are relative to the first gene's start codon

Regulated operons:
Operon PF01810-PF00892-COG1167-phzF-Aave_4441
  Site: GCACTGTGCCA-(10)-CGATACAGTGC-(16)-TGACTGTATTG-(0)-GTACTGTAATG at -125 (score 15.8)
  PF01810 (Ajs_3843): Transporter, LysE family
  PF00892 (Ajs_3844): Permease of the drug/metabolite transporter (DMT) superfamily
  COG1167 (Ajs_3845): Aspartate aminotransferase (AspB-4) (EC 2.6.1.1)
  phzF (Ajs_3846): Phenazine biosynthesis protein PhzF
  Aave_4441 (Ajs_3847): Pyridoxal-5'-phosphate-dependent enzyme, threonine dehydratase (EC 4.3.1.19)

Biological process: Metabolite transport
Regulator family: GntR/MocR
Regulator locus tag: Ajs_3842
Regulog: Daci_0595 - Comamonadaceae
